Transport Outer Membrane Porin in Escherichia coli B str. REL606
Subsystem of iECB_1328, a genome-scale metabolic model of Escherichia coli B str. REL606. It holds 18 reactions and 4 genes.

1. 3 Phospho D glycerate transport via diffusion extracellular to periplasm (3PGtex)
   3-Phospho-D-glycerate [extracellular space] <=> 3-Phospho-D-glycerate [periplasm]
   Genes: phoE [ECB_00238] or ompN [ECB_01348] or ompC [ECB_02142]

2. Oxaloacetate transport via diffusion extracellular to periplasm (OAAtex), EC 5.3.2.2
   Oxaloacetate [extracellular space] <=> Oxaloacetate [periplasm]
   Genes: ompN [ECB_01348] or phoE [ECB_00238] or ompC [ECB_02142]

3. Tetrathionate transport via diffusion extracellular to periplasm (TETtex)
   Tetrathionate [extracellular space] <=> Tetrathionate [periplasm]
   Genes: phoE [ECB_00238] or ompN [ECB_01348] or ompC [ECB_02142]

4. Salmochelin SX via diffusion extracellular to periplasm (SALCHSXtex)
   Salmochelin-SX [extracellular space] <=> Salmochelin-SX [periplasm]
   Genes: phoE [ECB_00238] or ompN [ECB_01348] or ompC [ECB_02142]

5. Cisaconitat transport via diffusion extracellular to periplasm (ACONCtex)
   Cis-Aconitate [extracellular space] <=> Cis-Aconitate [periplasm]
   Genes: phoE [ECB_00238] or ompN [ECB_01348] or ompC [ECB_02142]

6. Aminoimidazole riboside transport via diffusion extracellular to periplasm (AIRStex)
   Aminoimidazole-riboside [extracellular space] <=> Aminoimidazole-riboside [periplasm]
   Genes: phoE [ECB_00238] or ompN [ECB_01348] or ompC [ECB_02142]

7. Deoxyribose transport via diffusion extracellular to periplasm (DRIBtex)
   Deoxyribose [extracellular space] <=> Deoxyribose [periplasm]
   Genes: phoE [ECB_00238] or ompN [ECB_01348] or ompC [ECB_02142]

8. AEP transport via diffusion extracellular to periplasm (AEPtex)
   2-Aminoethylphosphonate [extracellular space] <=> 2-Aminoethylphosphonate [periplasm]
   Genes: phoE [ECB_00238] or ompN [ECB_01348] or ompC [ECB_02142]

9. Citrate transport via diffusion extracellular to periplasm (ICITtex)
   Isocitrate [extracellular space] <=> Isocitrate [periplasm]
   Genes: phoE [ECB_00238] or ompN [ECB_01348] or ompC [ECB_02142]

10. D Tagatose transport via diffusion extracellular to periplasm (TAGtex)
   D-Tagatose [extracellular space] <=> D-Tagatose [periplasm]
   Genes: phoE [ECB_00238] or ompN [ECB_01348] or ompC [ECB_02142]

11. L cystine transport via diffusion extracellular to periplasm (CYSItex)
   L Cystine [extracellular space] <=> L Cystine [periplasm]
   Genes: phoE [ECB_00238] or ompN [ECB_01348] or ompC [ECB_02142]

12. D Glycerate 2 phosphate transport via diffusion extracellular to periplasm (2PGtex)
   D-Glycerate 2-phosphate [extracellular space] <=> D-Glycerate 2-phosphate [periplasm]
   Genes: phoE [ECB_00238] or ompN [ECB_01348] or ompC [ECB_02142]

13. Formamide transport via diffusion extracellular to periplasm (FOAMtex)
   Formamide [extracellular space] <=> Formamide [periplasm]
   Genes: phoE [ECB_00238] or ompN [ECB_01348] or ompC [ECB_02142]

14. Cellobiose transport transport via diffusion extracellular to periplasm (CLBtex)
   Cellobiose [extracellular space] <=> Cellobiose [periplasm]
   Genes: phoE [ECB_00238] or ompF [ECB_00933] or ompN [ECB_01348] or ompC [ECB_02142]

15. Raffinose transport transport via diffusion extracellular to periplasm (RAFFtex)
   Raffinose [extracellular space] <=> Raffinose [periplasm]
   Genes: phoE [ECB_00238] or ompF [ECB_00933] or ompN [ECB_01348] or ompC [ECB_02142]

16. 3 hydroxyphenylacetic acid transport via diffusion extracellular to periplasm (3hoxpactex)
   3 Hydroxyphenylacetic acid [extracellular space] <=> 3 Hydroxyphenylacetic acid [periplasm]
   Genes: phoE [ECB_00238] or ompF [ECB_00933] or ompN [ECB_01348] or ompC [ECB_02142]

17. D Galactosamine transport transport via diffusion extracellular to periplasm (GALAMtex)
   D Galactosamine [extracellular space] <=> D Galactosamine [periplasm]
   Genes: phoE [ECB_00238] or ompF [ECB_00933] or ompN [ECB_01348] or ompC [ECB_02142]

18. Salicin transport transport via diffusion extracellular to periplasm (SALCNtex)
   Salicin [extracellular space] <=> Salicin [periplasm]
   Genes: phoE [ECB_00238] or ompF [ECB_00933] or ompN [ECB_01348] or ompC [ECB_02142]

Genes: phoE, ompN, ompC, ompF